Equation: (R)-noradrenaline + S-adenosyl-L-methionine = (R)-adrenaline + S-adenosyl-L-homocysteine + H(+)
Left side:
- (R)-noradrenaline [(R)-noradrenaline(1+)]: CHEBI:72587; formula C8H12NO3, charge 1; SMILES [NH3+]C[C@H](O)c1ccc(O)c(O)c1
- S-adenosyl-L-methionine [S-adenosyl-L-methionine zwitterion]: CHEBI:59789; formula C15H23N6O5S, charge 1; SMILES C[S+](CC[C@H]([NH3+])C(=O)[O-])C[C@H]1O[C@@H](n2cnc3c(N)ncnc32)[C@H](O)[C@@H]1O
Right side:
- (R)-adrenaline [(R)-adrenaline(1+)]: CHEBI:71406; formula C9H14NO3, charge 1; SMILES C[NH2+]C[C@H](O)c1ccc(O)c(O)c1
- S-adenosyl-L-homocysteine [S-adenosyl-L-homocysteine zwitterion]: CHEBI:57856; formula C14H20N6O5S, charge 0; SMILES Nc1ncnc2c1ncn2[C@@H]1O[C@H](CSCC[C@H]([NH3+])C(=O)[O-])[C@@H](O)[C@H]1O
- H(+) [hydron]: CHEBI:15378; formula H, charge 1; SMILES [H+]
Reaction SMILES (left to right): [NH3+]C[C@H](O)C1=CC(O)=C(O)C=C1.C[S+](CC[C@H]([NH3+])C(=O)[O-])C[C@H]1O[C@@H](N2C=NC3=C2N=CN=C3N)[C@H](O)[C@@H]1O>>C[NH2+]C[C@H](O)C1=CC(O)=C(O)C=C1.NC1=NC=NC2=C1N=CN2[C@@H]1O[C@H](CSCC[C@H]([NH3+])C(=O)[O-])[C@@H](O)[C@H]1O.[H+]
Status: approved, chemically balanced.

Enzymes curated in Swiss-Prot (6 proteins, 6 organisms):
- Bos taurus (Bovine): PNMT (P10938; physiological direction left-to-right; experimental; PMID:5412063)
- Homo sapiens (Human): PNMT (P11086; physiological direction left-to-right; experimental; PMID:20496117)
- Macaca mulatta (Rhesus macaque): PNMT (A0A5F8AH41; physiological direction left-to-right; experimental; PMID:13863458)
- Mus musculus (Mouse): Pnmt (P40935; physiological direction left-to-right; experimental; PMID:17698731)
- Rattus norvegicus (Rat): Pnmt (P10937; physiological direction left-to-right; by similarity)
- Sus scrofa (Pig): PNMT (Q06AU9; physiological direction left-to-right; by similarity)

Literature: PMID:22326747, PMID:16277617, PMID:16363801, PMID:5412063

Enzyme classification: EC 2.1.1.28, phenylethanolamine N-methyltransferase
Cross-references: Reactome R-HSA-209903.2; MetaCyc RXN66-241; KEGG R02533
Rhea entry RHEA:25269.
